Reaction: H2O + Glp-Ala-Ala-Leu-p-Nitroanilide <-> 4-Nitroaniline + Glp-Ala-Ala-Leu (SABIO-RK)
MetaNetX Reaction: MNXR132206

Bacillus subtilis: subtilisin (EC 3.4.21.62). Source: Activity and stability of native and modified subtilisins in various media (PMID 14640970).
  - Glp-Ala-Ala-Leu-p-Nitroanilide + H2O => 4-Nitroaniline + Glp-Ala-Ala-Leu; rate law Michaelis-Menten; pH 8.2, 37 °C; Km(Glp-Ala-Ala-Leu-p-Nitroanilide) 0.00025 ± 1e-05 M, concentration(unknown compound) 4e-11 M, concentration(Glp-Ala-Ala-Leu-p-Nitroanilide) 5.5e-05 to 0.00085 M, kcat/Km(Glp-Ala-Ala-Leu-p-Nitroanilide) 2.772e+05 M^-1 s^-1, kcat 0.0693 ± 0.0035 M
  - Glp-Ala-Ala-Leu-p-Nitroanilide + H2O => 4-Nitroaniline + Glp-Ala-Ala-Leu; rate law Michaelis-Menten; pH 8.2, 37 °C; kcat/Km(Glp-Ala-Ala-Leu-p-Nitroanilide) 2.821e+05 M^-1 s^-1, kcat 0.051 ± 0.0026 M, concentration(unknown compound) 4e-11 M, concentration(Glp-Ala-Ala-Leu-p-Nitroanilide) 5.5e-05 to 0.00085 M, Km(Glp-Ala-Ala-Leu-p-Nitroanilide) 0.00018 ± 1e-05 M